Organism: Prochlorococcus marinus (strain MIT 9303)

Sub-pathway: 5-amino-1-(5-phospho-D-ribosyl)imidazole-4-carboxamide from 5-amino-1-(5-phospho-D-ribosyl)imidazole-4-carboxylate
Step 1 of 2: Phosphoribosylaminoimidazole-succinocarboxamide synthase, gene purC (P9303_05481), UniProt A2C740, EC 6.3.2.6
  5-amino-1-(5-phospho-D-ribosyl)imidazole-4-carboxylate + L-aspartate + ATP = (2S)-2-[5-amino-1-(5-phospho-beta-D-ribosyl)imidazole-4-carboxamido]succinate + ADP + phosphate + 2 H(+) [RHEA:22628]
  Evidence for the pathway: by sequence model

Sub-pathway: 5-formamido-1-(5-phospho-D-ribosyl)imidazole-4-carboxamide from 5-amino-1-(5-phospho-D-ribosyl)imidazole-4-carboxamide (10-formyl THF route)
Step 1 of 1: Bifunctional purine biosynthesis protein PurH, gene purH (P9303_24851), UniProt A2CCK6, EC 2.1.2.3, 3.5.4.10
  (6R)-10-formyltetrahydrofolate + 5-amino-1-(5-phospho-beta-D-ribosyl)imidazole-4-carboxamide = 5-formamido-1-(5-phospho-D-ribosyl)imidazole-4-carboxamide + (6S)-5,6,7,8-tetrahydrofolate [RHEA:22192]
  IMP + H2O = 5-formamido-1-(5-phospho-D-ribosyl)imidazole-4-carboxamide [RHEA:18445]
  Evidence for the pathway: by sequence model

Sub-pathway: IMP from 5-formamido-1-(5-phospho-D-ribosyl)imidazole-4-carboxamide
Step 1 of 1: Bifunctional purine biosynthesis protein PurH, gene purH (P9303_24851), UniProt A2CCK6, EC 2.1.2.3, 3.5.4.10
  (6R)-10-formyltetrahydrofolate + 5-amino-1-(5-phospho-beta-D-ribosyl)imidazole-4-carboxamide = 5-formamido-1-(5-phospho-D-ribosyl)imidazole-4-carboxamide + (6S)-5,6,7,8-tetrahydrofolate [RHEA:22192]
  IMP + H2O = 5-formamido-1-(5-phospho-D-ribosyl)imidazole-4-carboxamide [RHEA:18445]
  Evidence for the pathway: by sequence model

Sub-pathway: N(2)-formyl-N(1)-(5-phospho-D-ribosyl)glycinamide from N(1)-(5-phospho-D-ribosyl)glycinamide (formate route)
Step 1 of 1: Formate-dependent phosphoribosylglycinamide formyltransferase, gene purT (P9303_30161), UniProt A2CE36, EC 6.3.1.21
  N(1)-(5-phospho-beta-D-ribosyl)glycinamide + formate + ATP => N(2)-formyl-N(1)-(5-phospho-beta-D-ribosyl)glycinamide + ADP + phosphate + H(+) [RHEA:24829]
  Evidence for the pathway: by sequence model

Sub-pathway: 5-amino-1-(5-phospho-D-ribosyl)imidazole from N(2)-formyl-N(1)-(5-phospho-D-ribosyl)glycinamide
Step 1 of 2: Phosphoribosylformylglycinamidine synthase subunit PurL, gene purL (P9303_00021), UniProt A2C5J9, EC 6.3.5.3
  N(2)-formyl-N(1)-(5-phospho-beta-D-ribosyl)glycinamide + L-glutamine + ATP + H2O = 2-formamido-N(1)-(5-O-phospho-beta-D-ribosyl)acetamidine + L-glutamate + ADP + phosphate + H(+) [RHEA:17129]
  Location: Cytoplasm
  Evidence for the pathway: by sequence model
Step 2 of 2: Phosphoribosylformylglycinamidine cyclo-ligase, gene purM (P9303_22491), UniProt A2CBX4, EC 6.3.3.1
  2-formamido-N(1)-(5-O-phospho-beta-D-ribosyl)acetamidine + ATP = 5-amino-1-(5-phospho-beta-D-ribosyl)imidazole + ADP + phosphate + H(+) [RHEA:23032]
  Location: Cytoplasm
  Evidence for the pathway: by sequence model

Pathway: IMP biosynthesis via de novo pathway (purine metabolism) in Prochlorococcus marinus (strain MIT 9303).
